MNXR154333: Acyl-CoA dehydrogenase (14:1(7Z))

Reaction: (2E,7Z)-tetradecadienoyl-CoA + FADH2 = (7Z)-tetradecenoyl-CoA + FAD
Not balanced or not checked.
Compounds:
- (2E,7Z)-tetradecadienoyl-CoA (MNXM1094255; biggM:td27coa)
- FADH2 (MNXM1105762; chebi:58307), C27H33N9O15P2, charge -2, SMILES CC1=CC2=C(C=C1C)N(C[C@H](O)[C@H](O)[C@H](O)COP(=O)([O-])OP(=O)([O-])OC[C@H]1O[C@@H](N3C=NC4=C3N=CN=C4N)[C@H](O)[C@@H]1O)C1=C(N2)C(=O)NC(=O)N1
- (7Z)-tetradecenoyl-CoA (MNXM1094265; biggM:td7coa)
- FAD (MNXM1364149; chebi:57692), C27H33N9O15P2, charge 0, SMILES CC1=CC2=C(C=C1C)N(C[C@H](O)[C@H](O)[C@H](O)COP(=O)(O)OP(=O)(O)OC[C@H]1O[C@@H](N3C=NC4=C3N=CN=C4N)[C@H](O)[C@@H]1O)C1=NC(=O)NC(=O)C1=N2

The same reaction in each source database:
- BiGG ACOADH141_7Z_m (Acyl-CoA dehydrogenase (14:1(7Z))): Flavin adenine dinucleotide reduced + (2E,7Z)-tetradecadienoyl-CoA = Flavin adenine dinucleotide oxidized + (7Z)-tetradecenoyl-CoA
